A biosynthetic gene cluster
Organism: Gardnerella   vaginalis 5-1 (NCBI taxon 682148)
Biosynthetic class: ribosomal, RiPP (RiPP type Lanthipeptide)
Locus: ADAN01000005.1, positions 1-7383. Evidence linking the locus to the compound: Correlation of genomic and metabolomic data [doi:10.1002/bip.22326]; Heterologous expression [doi:10.1002/bip.22326]
Annotation: completeness complete, quality low, entry pending.

Genes, in cluster order
- GV51_0142 (EFH71246.1): NAD-dependent protein deacetylase, SIR2 family
- GV51_0143 (EFH71247.1): glycosidase. predicted role: biosynthetic, additional; domains Alpha-amylase
- GV51_0144 (EFH71248.1): ketopantoate reductase
- GV51_0145 (EFH71249.1): PfkB family sugar kinase. predicted role: biosynthetic, additional
- GV51_0146 (EFH71250.1): ABC-type ribose transporter, auxiliary component
- GV51_0147 (EFH71251.1): ABC-type sugar transporter, periplasmic component. predicted role: transport

References: doi:10.1002/bip.22326, doi:10.1038/s41564-023-01524-6

This cluster makes LANII-417 (MIBiG BGC0003103).

Compounds
- LANII-417: bioactivity: antibacterial at 12.0 micromolar; structure evidence: MS/MS [doi:10.1038/s41564-023-01524-6]